EC 3.2.1.119: vicianin beta-glucosidase

Class: Hydrolases (EC 3.-.-.-) > Glycosylases (EC 3.2.-.-) > Glycosidases, i.e. enzymes hydrolyzing O- and S-glycosyl compounds (EC 3.2.1.-)
Reaction catalysed:
- (R)-vicianin + H2O = vicianose + mandelonitrile
Rhea reactions: (R)-vicianin + H2O = vicianose + mandelonitrile (RHEA:14041)
Comments:
- Also hydrolyzes, more slowly, (R)-amygdalin and (R)-prunasin, but not gentiobiose, linamarin or cellobiose.

Swiss-Prot proteins (1 in 1 organisms):
- Vicia sativa subsp. nigra (Common vetch) (Vicia angustifolia): A2SY66
